epostane
Sus scrofa, Comparative Toxicogenomics Database, MeSH C046855

Epostane results in increased expression of mRNA:
- CASP3 (PMID 20739670)

Interactions in context:
- Dinoprost promotes the reaction [epostane results in increased expression of CASP3 mRNA] (PMID 20739670)
- [epostane co-treated with Dinoprost] results in increased activity of CASP3 protein (PMID 20739670)
- epostane promotes the reaction [Dinoprost results in increased expression of CASP3 mRNA] (PMID 20739670)
- [Dinoprost co-treated with epostane] results in increased expression of CCL2 mRNA (PMID 21505051)
- [Dinoprost co-treated with epostane] results in increased expression of CCL4 mRNA (PMID 21505051)
- [Dinoprost co-treated with epostane] results in increased expression of CCL8 mRNA (PMID 21505051)
- epostane promotes the reaction [Dinoprost results in increased expression of CCR1 mRNA] (PMID 21505051)
- epostane promotes the reaction [Dinoprost results in increased expression of CCR2 mRNA] (PMID 21505051)
- epostane promotes the reaction [Dinoprost results in increased expression of CCR5 mRNA] (PMID 21505051)
- [Dinoprost co-treated with epostane] results in increased expression of CXCL2 mRNA (PMID 21505051)
- [Dinoprost co-treated with epostane] results in increased expression of CXCL8 mRNA (PMID 21505051)
- epostane promotes the reaction [Dinoprost results in increased expression of CXCR2 mRNA] (PMID 21505051)
- [epostane co-treated with Dinoprost] results in increased expression of CYP19A1 mRNA (PMID 20739670)
- [epostane co-treated with Dinoprost] results in increased expression of PLA2G1B mRNA (PMID 20739670)
- [epostane co-treated with Dinoprost] results in increased expression of PTGS2 mRNA (PMID 20739670)
